Targeting ferroptosis by noncoding RNAs as a novel therapeutic strategy for hepatocellular carcinoma
Targeting ferroptosis by noncoding RNAs as a novel therapeutic strategy for hepatocellular carcinoma. Yaser Mohammadi, et al. Discov Oncol. 2025 Dec;16(NA). PMC12748411, F1

The figure illustrates the molecular mechanisms of ferroptosis across six panels (A–F) A Iron uptake via transferrin receptor 1 (TFR1) increases intracellular Fe³⁺, which is reduced to Fe²⁺, contributing to the labile iron pool and promoting ferroptosis through reactive oxygen species (ROS) generation. B The system xc⁻ (SLC7A11/SLC3A2) imports cystine in exchange for glutamate (Glu). Cystine is reduced to cysteine, which is used to synthesize glutathione (GSH) via glutamate-cysteine ligase (GCL) and glutathione synthetase (GSSG). GPX4 activity to reduce lipid peroxidation, thereby inhibiting ferroptosis. C ACSL4 incorporates polyunsaturated fatty acids (PUFAs) into phospholipids, which are oxidized by lipoxygenases (LOXs) to form PUFA-OOH, driving lipid peroxidation and ferroptosis. GPX4 counteracts this by reducing PUFA-OOH to PUFA-OH using GSH. D The FSP1-CoQ10 pathway reduces CoQ10 to CoQH2 using NAD(P)H, acting as a lipid radical scavenger (VK/VKH2) to suppress lipid peroxidation and ferroptosis. E Nrf2 upregulates SLC7A11, enhancing cystine uptake and GSH synthesis, which in turn supports GPX4 activity to reduce lipid peroxidation and inhibit ferroptosis. F p53 downregulates SLC7A11, reducing GSH levels, while upregulating p21 or SOD, which can either promote or inhibit ferroptosis depending on the cellular context by affecting ROS and iron levels

Candidate Homo sapiens genes, from OCR of the figure and alias matching: GPX4, NCOA4, SLC7A11
